# SKY1

Organism: Saccharomyces cerevisiae S288C
Source: Gene Ontology annotations (SGD)

Targets (2):
- NPL3 (S000002840), mRNA-binding protein NPL3: target of protein serine/threonine kinase activity, direct assay, PMID 11233987
- GBP2 (S000000517), single-stranded telomeric DNA-binding/mRNA-binding protein: target of protein serine/threonine kinase activity, direct assay, PMID 17517895

Regulator gene: S000004829, serine/threonine protein kinase SKY1
